Drug group: Cetiedil
KEGG drug group DG00291

## Members
C13786  Cetiedil
D03450  Cetiedil citrate (USAN)

## Comment
ATC code: C04AX26
